ncWNT
Organism: Homo sapiens
Source: CellChatDB complex, pathway

Members (17):
FZD1, FZD10, FZD2, FZD3, FZD4, FZD5, FZD6, FZD7, FZD8, FZD9, MCAM, ROR1, ROR2, RYK, WNT11, WNT5A, WNT5B